MNXR167518: reaction in the MetaNetX namespace

Reaction: N-(acetyl)-sphing-4-enine (MNXM1107513) + 1-hexadecanoyl-2-(9Z-octadecenoyl)-sn-glycero-3-phosphocholine (MNXM1108429) = 2-(9Z-octadecenoyl)-sn-glycero-3-phosphocholine (MNXM1364346) + 1-hexadecanoyl-N-(acetyl)-sphing-4-enine (MNXM145586)
Mass and charge balanced.
Compounds:
- N-(acetyl)-sphing-4-enine (MNXM1107513; chebi:46979), C20H39NO3, charge 0, SMILES CCCCCCCCCCCCC/C=C/[C@@H](O)[C@H](CO)NC(C)=O
- 1-hexadecanoyl-2-(9Z-octadecenoyl)-sn-glycero-3-phosphocholine (MNXM1108429; chebi:73001), C42H82NO8P, charge 0, SMILES CCCCCCCC/C=C\CCCCCCCC(=O)O[C@H](COC(=O)CCCCCCCCCCCCCCC)COP(=O)([O-])OCC[N+](C)(C)C
- 2-(9Z-octadecenoyl)-sn-glycero-3-phosphocholine (MNXM1364346; chebi:76071), C26H52NO7P, charge 0, SMILES CCCCCCCC/C=C\CCCCCCCC(=O)O[C@H](CO)COP(=O)([O-])OCC[N+](C)(C)C
- 1-hexadecanoyl-N-(acetyl)-sphing-4-enine (MNXM145586; chebi:76077), C36H69NO4, charge 0, SMILES CCCCCCCCCCCCC/C=C/[C@@H](O)[C@H](COC(=O)CCCCCCCCCCCCCCC)NC(C)=O

The same reaction in each source database:
- Rhea 38759: 1-hexadecanoyl-2-(9Z-octadecenoyl)-sn-glycero-3-phosphocholine + N-(acetyl)-sphing-4-enine = 1-hexadecanoyl-N-(acetyl)-sphing-4-enine + 2-(9Z-octadecenoyl)-sn-glycero-3-phosphocholine
